EC 3.4.21.53: Endopeptidase La (BRENDA) (part 2 of 15)
Reaction: hydrolysis of proteins in presence of ATP

Protein (continued):
- A0A059VAZ3; Meiothermus taiwanensis [Su 2016]
- AF_0364 (O29883); Archaeoglobus fulgidus, Archaeoglobus fulgidus ATCC 49558, Archaeoglobus fulgidus JCM 9628, Archaeoglobus fulgidus NBRC 100126, Archaeoglobus fulgidus VC-16 [Botos 2005, Makhovskaya 2007, Gimenez 2015]
- G1TBZ8; Oryctolagus cuniculus [Sepuri 2017]
- lon (A4Q999) (and strain IBE4); Pseudomonas putida, Pseudomonas putida WCS358 [Bertani 2007]
- lon (A8HYF7) (gene lon); Azorhizobium caulinodans, Azorhizobium caulinodans ORS 571 [Nakajima 2012]
- lon (C5MK48); Natrialba magadii, Natrialba magadii ATCC 43099, Natrialba magadii CIP 104546, Natrialba magadii DSM 3394, Natrialba magadii JCM 8861, Natrialba magadii MS3, Natrialba magadii NBRC 102185, Natrialba magadii NCIMB 2190 [Gimenez 2015]
- lon (D4GTT9); Haloferax volcanii, Haloferax volcanii ATCC 29605, Haloferax volcanii DS2, Haloferax volcanii DSM 3757, Haloferax volcanii JCM 8879, Haloferax volcanii NBRC 14742, Haloferax volcanii NCIMB 2012, Haloferax volcanii VKM B-1768 [Gimenez 2015]
- lon (P0A9M0); Escherichia coli [Li 2010, Kudzhaev 2017, Pinti 2016, Fishovitz 2017, Brown 2018, Arends 2018, Kudzhaev 2015, Spiridonova 2015, Kudzhaev 2018, Sivertsson 2019]
- lon (P46067); Erwinia amylovora, Erwinia amylovora Ea1189 [Lee 2018]
- lon (Q52MC0); Pseudomonas amygdali pv. tabaci, Pseudomonas amygdali pv. tabaci ATCC 11528 [Yang 2011]
- lon (Q84FG5) (expression is heat-inducible. In addition to ATPase activity and peptidase activity, enzyme has an ATP-independent chaperone-like activity); Brevibacillus thermoruber, Brevibacillus thermoruber WR-249 [Lee 2004a]
- lon (Q84FG5) (stain WR-249); Brevibacillus thermoruber, Brevibacillus thermoruber WR-249 [Lee 2004b]
- lon (Q8NKS6); Thermococcus kodakarensis [Gimenez 2015]
- lon (Q8NKS6) (KOD1, previously called Pyrococcus kodakaraensis); Thermococcus kodakarensis [Fukui 2002]
- lon (Q9I2T9) (lon (Q9I2T9): gene lon); Pseudomonas aeruginosa [Takaya 2008]
- lon1 (P37945); Bacillus subtilis [Duman 2010]
- lon2 (O51558), lon1 (Q59185) (lon2 (O51558): isoform Lon-2; lon1 (Q59185): isoform Lon-1); Borreliella burgdorferi [Coleman 2009]
- LON2 (O64948) (isoform LON2); Arabidopsis thaliana [Lingard 2009]
- lon_2 (C9DRU9); Meiothermus taiwanensis [Li 2013]
- LONP1 (P36776); Homo sapiens [Garcia-Nafria 2010, Goo 2014, Pinti 2016, Fishovitz 2017, Kereiche 2016, Kunova 2017]
- LONP1 (P36776) (LONP1 (P36776): human); Homo sapiens [Wang 1993]
- Lonp1 (Q8CGK3); Mus musculus [Goo 2014, Pinti 2016, Sepuri 2017]
- Lonp1 (Q8CGK3) (gene Lonp1); Mus musculus [Quiros 2014]
- Msm_1754 (A5UP31); Methanobrevibacter smithii, Methanobrevibacter smithii ATCC 35061 [Pei 2016]
- PIM1 (P36775); Saccharomyces cerevisiae, Saccharomyces cerevisiae ATCC 204508 [Pinti 2016, Kunova 2017]
- Ta1081 (Q9HJ89); Thermoplasma acidophilum, Thermoplasma acidophilum AMRC-C165, Thermoplasma acidophilum ATCC 25905, Thermoplasma acidophilum JCM 9062, Thermoplasma acidophilum NBRC 15155 [Besche 2004a, Gimenez 2015]
- TON_0529 (B6YU74); Thermococcus onnurineus [An 2010, Cha 2010, Pinti 2016, Gimenez 2015]
- ycbZ (A0A2C9ETQ7) (formerly Pseudomonas fluorescens, gene PFL_3985); Pseudomonas protegens, Pseudomonas protegens CHA0 [Takeuchi 2014]

Reaction and mechanism:
- hydrolysis of proteins in presence of ATP (active site consists of catalytic Ser-Lys-Asp residues. Charged Lys-593 assists in lowering the pKa of the Ser550 hydroxyl group, and the water in the cavity acts as a proton acceptor during catalysis); Methanocaldococcus jannaschii [Im 2004]
- hydrolysis of proteins in presence of ATP (active site contains a Ser-Lys dyad); Thermoplasma acidophilum [Besche 2004a]
- hydrolysis of proteins in presence of ATP (binding of ATP induces a conformational change that facilitates the coupling of nucleotide hydrolysis with peptide substrate delivery to the peptidase activs site); Escherichia coli [Patterson 2004]
- hydrolysis of proteins in presence of ATP (hydrolysis of proteins in presence of ATP, mechanism); Escherichia coli, Brevibacillus brevis, Rattus norvegicus, Saccharomyces cerevisiae, Myxococcus xanthus, Bos taurus [Waxman 1986, Edmunds 1986, Goldberg 1987, Goldberg 1994, Goldberg 1992]
- hydrolysis of proteins in presence of ATP (pre-steady state kinetic characterization. ATP hydrolysis occurs before peptide cleavage, with the former displaying a burst and the latter displaying a lag in the product production. ATP hydrolysis is used to generate an active enzyme that hydrolyzes peptide); Escherichia coli [Vineyard 2005]
- hydrolysis of proteins in presence of ATP (presence of a catalytic Ser-Lys dyad. Definition of two enzyme subfamilies LonA and LonB, based on the consensus sequences in the active site of the proteolytic domain); Escherichia coli [Rotanova 2004]
- hydrolysis of proteins in presence of ATP (reaction may involve a substrate translocation step limiting the turnover rate); Escherichia coli [Patterson-Ward 2009]
- hydrolysis of proteins in presence of ATP proteolysis mechanism, overview; Escherichia coli [Kudzhaev 2018]

Natural substrates and products:
- ATP stimulated protease may be an essential defence against the stress of life in an oxygen environment; Homo sapiens [Bota 2002]
- ATP-dependent serine protease; Escherichia coli, Rattus norvegicus [Waxman 1982, Desautels 1982, Goldberg 1994, Goldberg 1992]
- Escherichia coli Lon binds both single stranded DNA (ssDNA) and RNA (ssRNA), and double stranded DNA (dsDNA) in a non-specific manner, and this interaction enhances Lon ATPase and proteolytic activities; Escherichia coli [Pinti 2016]
- Lon binding partners are NADH dehydrogenase ubiquinone iron-sulfur protein 8 (NDUFS8), heat shock protein (Hsp)-60, and mtHsp70; Saccharomyces cerevisiae, Saccharomyces cerevisiae ATCC 204508 [Pinti 2016]
- a quantitative Super-SILAC (stable isotope labeling with amino acids in cell culture) mass spectrometry approach and analysis of proteomes of a lon mutant and a strain producing the protease are employed to determine substrate specificity and Lon-dependent physiological functions. The recognition mechanisms of known Lon substrates are highly diverse. Misfolded proteins are mainly recognized by short, hydrophobic stretches normally buried in the core of natively folded proteins. In contrast, recognition of SulA occurs via its C-terminus with a critical histidine and tyrosine at its very end; Escherichia coli [Arends 2018]
- construct containing residues 793-1133 of yeast lon, which comprises the proteolytic domain along with most of the alpha-domain, exhibits low but significant proteolytic activity in vivo; Saccharomyces cerevisiae [Rotanova 2006]
- enzyme and protease Clp participate in the physiological disintegration of cytoplasmic inclusion bodies, their absence minimizing the protein removal up to 40%. Clp takes the major and enzyme a minor role in processing of aggregation-prone proteins and also of polypeptides physiologically released from inclusion bodies; Escherichia coli [Vera 2005]
- enzyme is required for proper expression, assembly or function of the VirB/D4-mediated T-DNA transfer system; Agrobacterium tumefaciens [Su 2006]
- enzyme participates directly in the metabolism of mitochondrial DNA; Homo sapiens [Liu 2004]
- essential for growth of yeast on nonfermentable carbon sources; Escherichia coli [Goldberg 1994]
- homooligomeric ATP-dependent LonA proteases are bifunctional enzymes; Escherichia coli [Andrianova 2014]
- involved in mitochondrial protein turnover; Saccharomyces cerevisiae [Suzuki 1995]
- lon interacts with the mitochondrial genome in cultured cells. Associates with sites distributed primarily within one-half of the genome and preferentially with the control region for mitochondrial DNA replication and transcription, which has a G-rich consensus sequence; Homo sapiens [Lu 2007]
- protease Lon recognizes specific sequences rich in aromatic residues that are accessible in unfolded polypeptides but hidden in most native structures. Denatured polypeptides lacking such sequences are poor substrates. Lon also unfolds and degrades stably folded proteins with accessible recognition tags. Lon can recognize multiple signals in unfolded polypeptides synergistically, resulting in nanomolar binding and a mechanism for discriminating irreversibly damaged proteins from transiently unfolded elements of structure; Escherichia coli [Gur 2008]
- protease Lon represses the expression of LasR/LasI by degrading HSL synthase LasI, leading to negative regulation of the RhlR/RhlI system. RhlI/RhlR is also regulated by Lon independently of LasI/LasR; Pseudomonas aeruginosa [Takaya 2008]
- proteases ClpXP and Lon contribute to the environmental regulation of type III secretion system T3SS through regulated proteolysis of small histone-like protein YmoA; Yersinia pestis [Jackson 2004]
- rapid proteolysis plays a major role in post-translational cellular control by the targeted degradation of short-lived regulatory proteins; Escherichia coli [Botos 2003]
- recognition and selective degradation of abnormal and unstable proteins; Escherichia coli [Vasilyeva 2002]
- regulation of several important cellular functions, including radiation resistance, cell division, filamentation, capsular polysaccharide production, lysogeny of certain bacteriophages, and proteolytic degradation of certain regulatory and abnormal proteins; Escherichia coli, Escherichia coli Y1089 [Fu 1997]
- repeated cycles of ATP binding and hydrolysis power conformational changes that pull the tag through the pore and eventually tug the native portion of the substrate against the AAA+ ring, creating an unfolding force. Depending on the native substrate and enzyme, successful unfolding can require anywhere from a few to many hundreds of cycles of ATP hydrolysis; Escherichia coli [Gur 2012]
- required for expression of intron-containing genes in mitochondria, required for selective proteolysis in the matrix, maintenance of mitochondrial DNA, and respiration-dependent growth; Saccharomyces cerevisiae [van Dyck 1998]
- required for mitochondrial function; Saccharomyces cerevisiae [Van Dyck 1994]
- required for selective proteolysis in the matrix, maintenance of mitochondrial DNA, and respiration-dependent growth; Saccharomyces cerevisiae [van Dijl 1998]
- required for selective proteolysis in the matrix, maintenance of mitochondrial DNA, and respiration-dependent growth, protein degradation in mitochondrial homeostasis; Saccharomyces cerevisiae [Suzuki 1994]
- substrate specificity of isoforms LonA, LonB and of protease Clp can be determined, in part, by the spatial and temporal organization of the proteases in vivo; Bacillus subtilis [Simmons 2008]
- the enzyme and sirtuin 3 interact, but sirtuin 3 is not a substrate for Lon activity; Homo sapiens [Gibellini 2014]
- the polyphosphate-lon complex does not degrade intact native ribosomes; Escherichia coli [Kuroda 2006]
- 5-aminolevulinic acid synthase + H2O -> ?; Homo sapiens [Pinti 2016]
- Abf2 + H2O -> ? (a yeast mitochondrial protein, homologuous to human mitochondrial TFAM protein); Saccharomyces cerevisiae, Saccharomyces cerevisiae ATCC 204508 [Kunova 2017]
- Abnormal puromucyl peptides + H2O -> ? (not in vitro); Escherichia coli [Goldberg 1994]
- acid resistance regulator GdE protein + H2O -> ? (degradation of GadE protein by Lon rapidly terminates the acid resistance response upon shift back to neutral pH and avoids overexpression of acid resistance genes in stationary phases); Escherichia coli [Heuveling 2008]
- alpha-casein + H2O -> ?; Escherichia coli [Karlowicz 2017]
- apoTorA + H2O -> ? (a molybdoenzyme; immature TorA (apoTorA) is degraded in vivo and in vitro by the Lon protease. Enzyme Lon interacts with apoTorA but not with holoTorA. Enzyme Lon and TorD, the specific chaperone of TorA, compete for apoTorA binding, but TorD binding protects apoTorA against degradation); Escherichia coli [Redelberger 2013]
- Bacteriophage lambda N-protein + H2O -> ?; Escherichia coli [Maurizi 1987]
- calpain 10 + H2O -> ? (degradation of the mitochondrial matrix protease); Oryctolagus cuniculus, Oryctolagus cuniculus New Zealand White [Smith 2012]
- Canavanine-containing proteins + H2O -> ? (not in vitro); Escherichia coli [Goldberg 1994]
- CysB + H2O -> ? (a positive cysDNC operon transcription regulator); Escherichia coli [Arends 2018]
- CysD + H2O -> ? (a subunit of the sulfate adenylyltransferase, low activity); Escherichia coli [Arends 2018]
- cystathionine beta-synthase + H2O -> ? (when misfolded or unfolded); Homo sapiens [Pinti 2016]
- cytochrome c oxidase 4 isoform 1 + H2O -> ? (i.e. COX4-1); Homo sapiens [Pinti 2016]
- cytochrome c oxidase subunit + H2O -> ?; Mus musculus, Oryctolagus cuniculus [Sepuri 2017]
- glutaminase C + H2O -> ? (when misfolded or unfolded); Homo sapiens [Pinti 2016]
- GlyA + H2O -> ? (a protein of the MetR regulon); Escherichia coli [Arends 2018]
- HrpG + H2O -> ? (the degradation tag is located at the N-terminus of the substrate. The N-terminal moiety of HrpG is required for Lon recognition); Xanthomonas citri pv. citri [Zhou 2018]
- IbpA + H2O -> ?; Escherichia coli [Brown 2018]
- LasI + H2O -> ? (Lon is involved in the regulation of quorum-sensing signaling systems in Pseudomonas aeruginosa, the opportunistic human pathogen. The enzyme is part of the acyl-homoserine lactone-mediated QS system LasR/LasI, but LasR/LasI regulation is independent of the RhlR/RhlI system by Lon. QS systems are organized hierarchically: the RhlR/RhlI system is subordinate to LasR/LasI, Lon represses the expression of LasR/LasI by degrading LasI, an HSL synthase, leading to negative regulation of the RhlR/RhlI system, overview); Pseudomonas aeruginosa [Takaya 2008]
- MetR + H2O -> ? (a protein of the MetR regulon, transcriptional regulator of metE expression); Escherichia coli [Arends 2018]
- Mgm101 + H2O -> ? (a yeast mitochondrial protein); Saccharomyces cerevisiae, Saccharomyces cerevisiae ATCC 204508 [Kunova 2017]
- mitochondrial aconitase + H2O -> ? (essential enzyme, particularly susceptible to oxidative damage, preferentially oxidatively modified and inactivated during ageing); Homo sapiens [Bota 2002]
- mitochondrial aconitase + H2O -> ? (when misfolded or unfolded); Homo sapiens [Pinti 2016]
- mitochondrial transcription factor A + H2O -> ? (i.e. TFAM); Homo sapiens [Pinti 2016]
- MrpL32 + H2O -> ? (human MrpL32, a component of the 39S large subunit of the mitochondrial ribosome); Homo sapiens [Kunova 2017]
- Mutant form of alkaline phosphatase PhoA61 + H2O -> ? (not in vitro); Escherichia coli [Goldberg 1994]
- Proteins with highly abnormal conformation + H2O -> ? (catalyzes inital step in the degradation of proteins with abnormal conformation as may result from nonsense or missense mutations, biosynthetic errors or intracellular denaturation); Escherichia coli [Goldberg 1987, Goldberg 1994, Goldberg 1992]
- Proteins with highly abnormal conformation + H2O -> ? (one of the heat-shock proteins under control of rpoH operon(htp R)); Escherichia coli [Goldberg 1994]
- Proteins with highly abnormal conformation + H2O -> ? (rate-limiting step in breakdown of highly abnormal and some normal proteins); Escherichia coli [Waxman 1986]
- RcsA + H2O -> ?; Escherichia coli [Ebel 1999]
- RcsA + H2O -> ? (protein degradation mediates the turnover of damaged proteins); Escherichia coli [Roudiak 1998]
- ribosomal S2 protein + H2O -> ?; Escherichia coli [Kuroda 2006]
- steroidogenic acute regulatory protein + H2O -> ?; Homo sapiens [Pinti 2016]
- SulA + H2O -> ?; Escherichia coli [Ebel 1999]
- SulA + H2O -> ? (a cell division inhibitor); Escherichia coli [Brown 2018, Arends 2018]
- SulA + H2O -> ? (inactivation of SulA through the enzyme in vivo requires binding to the N domain and robust ATP hydrolysis but does not require degradation or translocation into the proteolytic chamber); Escherichia coli [Wohlever 2014]
- SulA + H2O -> ? (physiological substrate SulA3-169 and SulA23-169); Escherichia coli [Nishii 2002]
- TFAM + H2O -> ? (only DNA-free TFAM is a substrate for human mitochondrial Lon. TFAM is released from DNA upon phosphorylation by protein kinase A, and TFAM not bound to DNA, whether phosphorylated or not, is a substrate for the ATP-dependent mitochondrial Lon protease); Homo sapiens [Kunova 2017]
- tmRNA-tagged protein + H2O -> ?; Escherichia coli [Choy 2007]
- TrfA + H2O -> ?; Escherichia coli [Karlowicz 2017]
- Twinkle helicase + H2O -> ? (a human mitochondrial protein); Homo sapiens [Kunova 2017]
- ZntR + H2O -> ?; Escherichia coli [Arends 2018]

References:
[Waxman 1982] Waxman, L.; Goldberg, A.L. Protease La from Escherichia coli hydrolyzes ATP and proteins in a linked fashion (1982), Proc. Natl. Acad. Sci. USA, 79, 4883-4887.
[Desautels 1982] Desautels, M.; Goldberg, A.L. Demonstration of an ATP-dependent, vanadate-sensitive endoprotease in the matrix of rat liver mitochondria (1982), J. Biol. Chem., 257, 11673-11679.
[Waxman 1986] Waxman, L.; Goldberg, A.L. Selectivity of intracellular proteolysis: protein substrates activate the ATP-dependent protease (La) (1986), Science, 232, 500-503.
[Edmunds 1986] Edmunds, T.; Goldberg, A.L. Role of ATP hydrolysis in the degradation of proteins by protease La from Escherichia coli (1986), J. Cell. Biochem., 32, 187-191.
[Goldberg 1987] Goldberg, A.L.; Menon, A.S.; Goff, S.; Chin, D.T. The mechanism and regulation of the ATP-dependent protease La from Escherichia coli (1987), Biochem. Soc. Trans., 15, 809-811.
[Maurizi 1987] Maurizi, M.R. Degradation in vitro of bacteriophage lambda N protein by Lon protease from Escherichia coli (1987), J. Biol. Chem., 262, 2696-2703.
[Suzuki 1995] Suzuki, C.K.; Kutejova, E.; Suda, K. Analysis and purification of ATP-dependent mitochondrial lon protease of Saccharomyces cerevisiae (1995), Methods Enzymol., 260, 486-494.
[Wang 1993] Wang, N.; Gottesman, S.; Willingham, M.C.; Gottesman, M.M.; Maurizi, M.R. A human mitochondrial ATP-dependent protease that is highly homologous to bacterial Lon protease (1993), Proc. Natl. Acad. Sci. USA, 90, 11247-11251.
[Goldberg 1994] Goldberg, A.L.; Moerschell, R.P.; Chung, C.H.; Maurizi, M.R. ATP-dependent protease La (lon) from Escherichia coli (1994), Methods Enzymol., 244, 350-375.
[Goldberg 1992] Goldberg, A.L. The mechanism and functions of ATP-dependent proteases in bacterial and animal cells (1992), Eur. J. Biochem., 203, 9-23.
[Roudiak 1998] Roudiak, S.G.; Seth, A.; Knipfer, N.; Shrader, T.E. The lon protease from Mycobacterium smegmatis: molecular cloning, sequence analysis, functional expression, and enzymatic characterization (1998), Biochemistry, 37, 377-386.
[Nishii 2002] Nishii, W.; Maruyama, T.; Matsuoka, R.; Muramatsu, T.; Takahashi, K. The unique sites in SulA protein preferentially cleaved by ATP-dependent Lon protease from Escherichia coli (2002), Eur. J. Biochem., 269, 451-457.
[Vasilyeva 2002] Vasilyeva, O.V.; Kolygo, K.B.; Leonova, Y.F.; Potapenko, N.A.; Ovchinnikova, T.V. Domain structure and ATP-induced conformational changes in Escherichia coli protease Lon revealed by limited proteolysis and autolysis (2002), FEBS Lett., 526, 66-70.
[van Dyck 1998] van Dyck, L.; Neupert, W.; Langer, T. The ATP-dependent PIM1 protease is required for the expression of intron-containing genes in mitochondria (1998), Genes Dev., 12, 1515-1524.
[Ebel 1999] Ebel, W.; Skinner, M.M.; Dierksen, K.P.; Scott, J.M.; Trempy, J.E. A conserved domain in Escherichia coli Lon protease is involved in substrate discriminator activity (1999), J. Bacteriol., 181, 2236-2243.
[Fukui 2002] Fukui, T.; Eguchi, T.; Atomi, H.; Imanaka, T. A membrane-bound archaeal Lon protease displays ATP-independent proteolytic activity towards unfolded proteins and ATP-dependent activity for folded proteins (2002), J. Bacteriol., 184, 3689-3698.
[Botos 2003] Botos, I.; Melnikov, E.E.; Cherry, S.; Tropea, J.E.; Khalatova, A.G.; Rasulova, F.; Dauter, Z.; Maurizi, M.R.; Rotanova, T.V.; Wlodawer, A.; Gustchina, A. The catalytic domain of E.coli Lon protease has a unique fold and a Ser-Lys dyad in the active site (2003), J. Biol. Chem., 279, 8140-8148.
[Van Dyck 1994] Van Dyck, L.; Pearce, D.A.; Sherman, F. PIM1 encodes a mitochondrial ATP-dependent protease that is required for mitochondrial function in the yeast Saccharomyces cerevisiae (1994), J. Biol. Chem., 269, 238-242.
[Fu 1997] Fu, G.K.; Smith, M.J.; Markovitz, D.M. Bacterial protease Lon is a site-specific DNA-binding protein (1997), J. Biol. Chem., 272, 534-538.
[Bota 2002] Bota, D.A.; Davies, K.J. Lon protease preferentially degrades oxidized mitochondrial aconitase by an ATP-stimulated mechanism (2002), Nat. Cell Biol., 4, 674-680.
[van Dijl 1998] van Dijl, J.M.; Kutejova, E.; Suda, K.; Perecko, D.; Schatz, G.; Suzuki, C.K. The ATPase and protease domains of yeast mitochondrial Lon: roles in proteolysis and respiration-dependent growth (1998), Proc. Natl. Acad. Sci. USA, 95, 10584-10589.
[Suzuki 1994] Suzuki, C.K.; Suda, K.; Wang, N.; Schatz, G. Requirement for the yeast gene LON in intramitochondrial proteolysis and maintenance of respiration (1994), Science, 264, 273-276.
[Liu 2004] Liu, T.; Lu, B.; Lee, I.; Ondrovicova, G.; Kutejova, E.; Suzuki, C.K. DNA and RNA binding by the mitochondrial Lon protease is regulated by nucleotide and protein substrates (2004), J. Biol. Chem., 279, 13902-13910.
[Patterson 2004] Patterson, J.; Vineyard, D.; Thomas-Wohlever, J.; Behshad, R.; Burke, M.; Lee, I. Correlation of an adenine-specific conformational change with the ATP-dependent peptidase activity of Escherichia coli Lon (2004), Biochemistry, 43, 7432-7442.
[Vineyard 2005] Vineyard, D.; Patterson-Ward, J.; Berdis, A.J.; Lee, I. Monitoring the timing of ATP hydrolysis with activation of peptide cleavage in Escherichia coli Lon by transient kinetics (2005), Biochemistry, 44, 1671-1682.
[Besche 2004a] Besche, H.; Zwickl, P. The Thermoplasma acidophilum Lon protease has a Ser-Lys dyad active site (2004), Eur. J. Biochem., 271, 4361-4365.
[Rotanova 2004] Rotanova, T.V.; Melnikov, E.E.; Khalatova, A.G.; Makhovskaya, O.V.; Botos, I.; Wlodawer, A.; Gustchina, A. Classification of ATP-dependent proteases Lon and comparison of the active sites of their proteolytic domains (2004), Eur. J. Biochem., 271, 4865-4871.
[Lee 2004a] Lee, A.Y.; Tsay, S.S.; Chen, M.Y.; Wu, S.H. Identification of a gene encoding Lon protease from Brevibacillus thermoruber WR-249 and biochemical characterization of its thermostable recombinant enzyme (2004), Eur. J. Biochem., 271, 834-844.
[Lee 2004b] Lee, A.Y.; Hsu, C.H.; Wu, S.H. Functional domains of Brevibacillus thermoruber lon protease for oligomerization and DNA binding: role of N-terminal and sensor and substrate discrimination domains (2004), J. Biol. Chem., 279, 34903-34912.
[Im 2004] Im, Y.J.; Na, Y.; Kang, G.B.; Rho, S.H.; Kim, M.K.; Lee, J.H.; Chung, C.H.; Eom, S.H. The active site of a lon protease from Methanococcus jannaschii distinctly differs from the canonical catalytic dyad of Lon proteases (2004), J. Biol. Chem., 279, 53451-53457.
[Vera 2005] Vera, A.; Aris, A.; Carrio, M.; Gonzalez-Montalban, N.; Villaverde, A. Lon and ClpP proteases participate in the physiological disintegration of bacterial inclusion bodies (2005), J. Biotechnol., 119, 163-171.
[Botos 2005] Botos, I.; Melnikov, E.E.; Cherry, S.; Kozlov, S.; Makhovskaya, O.V.; Tropea, J.E.; Gustchina, A.; Rotanova, T.V.; Wlodawer, A. Atomic-resolution crystal structure of the proteolytic domain of Archaeoglobus fulgidus lon reveals the conformational variability in the active sites of lon proteases (2005), J. Mol. Biol., 351, 144-157.
[Su 2006] Su, S.; Stephens, B.B.; Alexandre, G.; Farrand, S.K. Lon protease of the alpha-proteobacterium Agrobacterium tumefaciens is required for normal growth, cellular morphology and full virulence (2006), Microbiology, 152, 1197-1207.
[Jackson 2004] Jackson, M.W.; Silva-Herzog, E.; Plano, G.V. The ATP-dependent ClpXP and Lon proteases regulate expression of the Yersinia pestis type III secretion system via regulated proteolysis of YmoA, a small histone-like protein (2004), Mol. Microbiol., 54, 1364-1378.
[Kuroda 2006] Kuroda, A. A polyphosphate-lon protease complex in the adaptation of Escherichia coli to amino acid starvation (2006), Biosci. Biotechnol. Biochem., 70, 325-331.
[Bertani 2007] Bertani, I.; Rampioni, G.; Leoni, L.; Venturi, V. The Pseudomonas putida Lon protease is involved in N-acyl homoserine lactone quorum sensing regulation (2007), BMC Microbiol., 7, 71.
[Choy 2007] Choy, J.S.; Aung, L.L.; Karzai, A.W. Lon protease degrades transfer-messenger RNA-tagged proteins (2007), J. Bacteriol., 189, 6564-6571.
[Lu 2007] Lu, B.; Yadav, S.; Shah, P.G.; Liu, T.; Tian, B.; Pukszta, S.; Villaluna, N.; Kutejova, E.; Newlon, C.S.; Santos, J.H.; Suzuki, C.K. Roles for the human ATP-dependent Lon protease in mitochondrial DNA maintenance (2007), J. Biol. Chem., 282, 17363-17374.
[Rotanova 2006] Rotanova, T.V.; Botos, I.; Melnikov, E.E.; Rasulova, F.; Gustchina, A.; Maurizi, M.R.; Wlodawer, A. Slicing a protease: structural features of the ATP-dependent Lon proteases gleaned from investigations of isolated domains (2006), Protein Sci., 15, 1815-1828.
[Makhovskaya 2007] Makhovskaya, O.V.; Kozlov, S.; Botos, I.; Stepnov, A.A.; Andrianova, A.G.; Gushchina, A.E.; Wlodawer, A.; Melnikov, E.E.; Rotanova, T.V. Forms of LonB protease from Archaeoglobus fulgidus devoid of the transmembrane domain: the contribution of the quaternary structure to the regulation of enzyme proteolytic activity (2007), Russ. J. Bioorg. Chem., 33, 610-613.
[Takaya 2008] Takaya, A.; Tabuchi, F.; Tsuchiya, H.; Isogai, E.; Yamamoto, T. Negative regulation of quorum-sensing systems in Pseudomonas aeruginosa by ATP-dependent Lon protease (2008), J. Bacteriol., 190, 4181-4188.
[Patterson-Ward 2009] Patterson-Ward, J.; Tedesco, J.; Hudak, J.; Fishovitz, J.; Becker, J.; Frase, H.; McNamara, K.; Lee, I. Utilization of synthetic peptides to evaluate the importance of substrate interaction at the proteolytic site of Escherichia coli Lon protease (2009), Biochim. Biophys. Acta, 1794, 1355-1363.
[Gur 2008] Gur, E.; Sauer, R.T. Recognition of misfolded proteins by Lon, a AAA(+) protease (2008), Genes Dev., 22, 2267-2277.
[Simmons 2008] Simmons, L.A.; Grossman, A.D.; Walker, G.C. Clp and Lon proteases occupy distinct subcellular positions in Bacillus subtilis (2008), J. Bacteriol., 190, 6758-6768.
[Heuveling 2008] Heuveling, J.; Possling, A.; Hengge, R. A role for Lon protease in the control of the acid resistance genes of Escherichia coli (2008), Mol. Microbiol., 69, 534-547.
[Lingard 2009] Lingard, M.J.; Bartel, B. Arabidopsis LON2 is necessary for peroxisomal function and sustained matrix protein import (2009), Plant Physiol., 151, 1354-1365.
[Coleman 2009] Coleman, J.L.; Katona, L.I.; Kuhlow, C.; Toledo, A.; Okan, N.A.; Tokarz, R.; Benach, J.L. Evidence that two ATP-dependent (Lon) proteases in Borrelia burgdorferi serve different functions (2009), PLoS Pathog., 5, e1000676.
[Garcia-Nafria 2010] Garcia-Nafria, J.; Ondrovicova, G.; Blagova, E.; Levdikov, V.M.; Bauer, J.A.; Suzuki, C.K.; Kutejova, E.; Wilkinson, A.J.; Wilson, K.S. Structure of the catalytic domain of the human mitochondrial Lon protease: proposed relation of oligomer formation and activity (2010), Protein Sci., 19, 987-999.
[Li 2010] Li, M.; Gustchina, A.; Rasulova, F.S.; Melnikov, E.E.; Maurizi, M.R.; Rotanova, T.V.; Dauter, Z.; Wlodawer, A. Structure of the N-terminal fragment of Escherichia coli Lon protease (2010), Acta Crystallogr. Sect. D, 66, 865-873.
[An 2010] An, Y.J.; Lee, C.R.; Supangat, S.; Lee, H.S.; Lee, J.H.; Kang, S.G.; Cha, S.S. Crystallization and preliminary X-ray crystallographic analysis of Lon from Thermococcus onnurineus NA1 (2010), Acta Crystallogr. Sect. F, 66, 54-56.
[Cha 2010] Cha, S.S.; An, Y.J.; Lee, C.R.; Lee, H.S.; Kim, Y.G.; Kim, S.J.; Kwon, K.K.; De Donatis, G.M.; Lee, J.H.; Maurizi, M.R.; Kang, S.G. Crystal structure of Lon protease: molecular architecture of gated entry to a sequestered degradation chamber (2010), EMBO J., 29, 3520-3530.
[Duman 2010] Duman, R.E.; Loewe, J. Crystal structures of Bacillus subtilis Lon protease (2010), J. Mol. Biol., 401, 653-670.
[Yang 2011] Yang, H.; Lee, J.; Cha, J.; Baik, H. Negative regulation of pathogenesis in Pseudomonas syringae pv. tabaci 11528 by ATP-dependent lon protease (2011), Mol. Cells, 32, 317-323.
[Li 2013] Li, J.K.; Liao, J.H.; Li, H.; Kuo, C.I.; Huang, K.F.; Yang, L.W.; Wu, S.H.; Chang, C.I. The N-terminal substrate-recognition domain of a LonC protease exhibits structural and functional similarity to cytosolic chaperones (2013), Acta Crystallogr. Sect. D, 69, 1789-1797.
[Nakajima 2012] Nakajima, A.; Aono, T.; Tsukada, S.; Siarot, L.; Ogawa, T.; Oyaizu, H. Lon protease of Azorhizobium caulinodans ORS571 is required for suppression of reb gene expression (2012), Appl. Environ. Microbiol., 78, 6251-6261.
[Smith 2012] Smith, M.; Schnellmann, R. Mitochondrial calpain 10 is degraded by Lon protease after oxidant injury (2012), Arch. Biochem. Biophys., 517, 144-152.
[Quiros 2014] Quiros, P.M.; Espanol, Y.; Acin-Perez, R.; Rodriguez, F.; Barcena, C.; Watanabe, K.; Calvo, E.; Loureiro, M.; Fernandez-Garcia, M.S.; Fueyo, A.; Vazquez, J.; Enriquez, J.A.; Lopez-Otin, C. ATP-dependent Lon protease controls tumor bioenergetics by reprogramming mitochondrial activity (2014), Cell Rep., 8, 542-556.
[Takeuchi 2014] Takeuchi, K.; Tsuchiya, W.; Noda, N.; Suzuki, R.; Yamazaki, T.; Haas, D. Lon protease negatively affects GacA protein stability and expression of the Gac/Rsm signal transduction pathway in Pseudomonas protegens (2014), Environ. Microbiol., 16, 2538-2549.
[Goo 2014] Goo, H.G.; Rhim, H.; Kang, S. HtrA2/Omi influences the stability of LON protease 1 and prohibitin, proteins involved in mitochondrial homeostasis (2014), Exp. Cell Res., 328, 456-465.
[Redelberger 2013] Redelberger, D.; Genest, O.; Arabet, D.; Mejean, V.; Ilbert, M.; Iobbi-Nivol, C. Quality control of a molybdoenzyme by the Lon protease (2013), FEBS Lett., 587, 3935-3942.
[Gibellini 2014] Gibellini, L.; Pinti, M.; Beretti, F.; Pierri, C.L.; Onofrio, A.; Riccio, M.; Carnevale, G.; De Biasi, S.; Nasi, M.; Torelli, F.; Boraldi, F.; De Pol, A.; Cossarizza, A. Sirtuin 3 interacts with Lon protease and regulates its acetylation status (2014), Mitochondrion, 18, 76-81.
[Wohlever 2014] Wohlever, M.L.; Baker, T.A.; Sauer, R.T. Roles of the N domain of the AAA+ Lon protease in substrate recognition, allosteric regulation and chaperone activity (2014), Mol. Microbiol., 91, 66-78.
[Gur 2012] Gur, E.; Vishkautzan, M.; Sauer, R. Protein unfolding and degradation by the AAA+ Lon protease (2012), Protein Sci., 21, 268-278.
[Andrianova 2014] Andrianova, A.; Kudzhaev, A.; Serova, O.; Dergousova, N.; Rotanova, T. Role of alpha-helical domains in functioning of ATP-dependent Lon protease of Escherichia coli (2014), Russ. J. Bioorg. Chem., 40, 620-627.
[Kudzhaev 2017] Kudzhaev, A.; Andrianova, A.; Dubovtseva, E.; Serova, O.; Rotanova, T. Role of the inserted alpha-helical domain in E. coli ATP-dependent lon protease function (2017), Acta Naturae, 9, 75-81 .
[Pei 2016] Pei, J.; Yan, J.; Jiang, Y. Characterization of the ATP-dependent Lon-like protease in Methanobrevibacter smithii (2016), Archaea, 2016, 5759765 .
[Pinti 2016] Pinti, M.; Gibellini, L.; Nasi, M.; De Biasi, S.; Bortolotti, C.A.; Iannone, A.; Cossarizza, A. Emerging role of Lon protease as a master regulator of mitochondrial functions (2016), Biochim. Biophys. Acta, 1857, 1300-1306 .
[Sepuri 2017] Sepuri, N.B.V.; Angireddy, R.; Srinivasan, S.; Guha, M.; Spear, J.; Lu, B.; Anandatheerthavarada, H.K.; Suzuki, C.K.; Avadhani, N.G. Mitochondrial LON protease-dependent degradation of cytochrome c oxidase subunits under hypoxia and myocardial ischemia (2017), Biochim. Biophys. Acta, 1858, 519-528 .
[Gimenez 2015] Gimenez, M.; Cerletti, M.; De Castro, R. Archaeal membrane-associated proteases Insights on Haloferax volcanii and other haloarchaea (2015), Front. Microbiol., 6, 39 .
[Fishovitz 2017] Fishovitz, J.; Sha, Z.; Chilakala, S.; Cheng, I.; Xu, Y.; Lee, I. Utilization of mechanistic enzymology to evaluate the significance of ADP binding to human Lon protease (2017), Front. Mol. Biosci., 4, 47 .
[Karlowicz 2017] Karlowicz, A.; Wegrzyn, K.; Gross, M.; Kaczynska, D.; Ropelewska, M.; Siemiatkowska, M.; Bujnicki, J.M.; Konieczny, I. Defining the crucial domain and amino acid residues in bacterial Lon protease for DNA binding and processing of DNA-interacting substrates (2017), J. Biol. Chem., 292, 7507-7518 .
[Zhou 2018] Zhou, X.; Teper, D.; Andrade, M.O.; Zhang, T.; Chen, S.; Song, W.Y.; Wang, N. A phosphorylation switch on Lon protease regulates bacterial type III secretion system in host (2018), mBio, 9, e02146-17 .
[Lee 2018] Lee, J.H.; Ancona, V.; Zhao, Y. Lon protease modulates virulence traits in Erwinia amylovora by direct monitoring of major regulators and indirectly through the Rcs and Gac-Csr regulatory systems (2018), Mol. Plant Pathol., 19, 827-840 .
[Brown 2018] Brown, B.L.; Vieux, E.F.; Kalastavadi, T.; Kim, S.; Chen, J.Z.; Baker, T.A. N domain of the Lon AAA+ protease controls assembly and substrate choice (2018), Protein Sci., 28, 1239-1251 .
[Arends 2018] Arends, J.; Griego, M.; Thomanek, N.; Lindemann, C.; Kutscher, B.; Meyer, H.E.; Narberhaus, F. An integrated proteomic approach uncovers novel substrates and functions of the Lon protease in Escherichia coli (2018), Proteomics, 18, e1800080 .
[Kudzhaev 2015] Kudzhaev, A.; Andrianova, A.; Serova, O.; Arkhipova, V.; Dubovtseva, E.; Rotanova, T. The effect of mutations in the inserted domain of ATP-dependent Lon protease from E. coli on the enzyme function (2015), Russ. J. Bioorg. Chem., 41, 518-524 .
[Spiridonova 2015] Spiridonova, V.; Kudzhaev, A.; Melnichuk, A.; Gainutdinov, A.; Andrianova, A.; Rotanova, T. Interaction of DNA aptamers with the ATP-dependent Lon protease from Escherichia coli (2015), Russ. J. Bioorg. Chem., 41, 626-630 .
[Kudzhaev 2018] Kudzhaev, A.; Dubovtseva, E.; Serova, O.; Andrianova, A.; Rotanova, T. Effect of the deletion of the (173-280) fragment of the inserted alpha-helical domain on the functional properties of ATP-dependent Lon protease from E. coli (2018), Russ. J. Bioorg. Chem., 44, 518-527 .
[Kereiche 2016] Kereiche, S.; Kovacik, L.; Bednar, J.; Pevala, V.; Kunova, N.; Ondrovicova, G.; Bauer, J.; Ambro, L.; Bellova, J.; Kutejova, E.; Raska, I. The N-terminal domain plays a crucial role in the structure of a full-length human mitochondrial Lon protease (2016), Sci. Rep., 6, 33631 .
[Kunova 2017] Kunova, N.; Ondrovicova, G.; Bauer, J.A.; Bellova, J.; Ambro, L.; Martinakova, L.; Kotrasova, V.; Kutejova, E.; Pevala, V. The role of Lon-mediated proteolysis in the dynamics of mitochondrial nucleic acid-protein complexes (2017), Sci. Rep., 7, 631 .
[Sivertsson 2019] Sivertsson, E.M.; Jackson, S.E.; Itzhaki, L.S. The AAA+ protease ClpXP can easily degrade a 31 and a 52-knotted protein (2019), Sci. Rep., 9, 2421 .
[Su 2016] Su, S.C.; Lin, C.C.; Tai, H.C.; Chang, M.Y.; Ho, M.R.; Babu, C.S.; Liao, J.H.; Wu, S.H.; Chang, Y.C.; Lim, C.; Chang, C.I. Structural basis for the magnesium-dependent activation and hexamerization of the Lon AAA+ protease (2016), Structure, 24, 676-686 .